Steroid 17-alpha-hydroxylase/17,20 lyase (gene CYP17A1, UniProt P05093, HMDBP01043, locus 10q24.3); also called CYPXVII, Cytochrome P450 17A1, Cytochrome P450-C17, Cytochrome P450c17, Steroid 17-alpha-monooxygenase

Organism: Homo sapiens
EC: 1.14.14.19, 1.14.14.32
Location: Membrane (Potential)
General function: Involved in monooxygenase activity
Specific function: Conversion of pregnenolone and progesterone to their 17-alpha-hydroxylated products and subsequently to dehydroepiandrosterone (DHEA) and androstenedione. Catalyzes both the 17-alpha-hydroxylation and the 17,20-lyase reaction. Involved in sexual development during fetal life and at puberty.
Domains: p450 (PF00067)

Reactions
A steroid + AH(2) + Oxygen = a 17-alpha-hydroxysteroid + A+Water (experimental data)
reaction R02211 (experimental data)
reaction R03783 (experimental data)
reaction R04852 (experimental data)
reaction R04853 (experimental data)
reaction R08517 (experimental data)
reaction R08518 (experimental data)

Pathways
11-beta-hydroxylase deficiency (CYP11B1) (SMP00575); 17-alpha-hydroxylase deficiency (CYP17) (SMP00566); 17-Beta Hydroxysteroid Dehydrogenase III Deficiency (SMP00356); 21-hydroxylase deficiency (CYP21) (SMP00576); 3-Beta-Hydroxysteroid Dehydrogenase Deficiency (SMP00718); Adrenal Hyperplasia Type 3 or Congenital Adrenal Hyperplasia due to 21-hydroxylase Deficiency (SMP00373); Adrenal Hyperplasia Type 5 or Congenital Adrenal Hyperplasia due to 17 Alpha-hydroxylase Deficiency (SMP00372); Androgen and Estrogen Metabolism (SMP00068); Apparent mineralocorticoid excess syndrome (SMP00717); Aromatase deficiency (SMP00565); Congenital Lipoid Adrenal Hyperplasia (CLAH) or Lipoid CAH (SMP00371); Corticosterone methyl oxidase I deficiency (CMO I) (SMP00577); Corticosterone methyl oxidase II deficiency - CMO II (SMP00578); Steroid hormone biosynthesis (map00140); Steroidogenesis (SMP00130)

Associated metabolites
17a,20a-Dihydroxycholesterol; 20alpha-Hydroxycholesterol; 17a-Hydroxypregnenolone; Pregnenolone; Progesterone (PMID 12596217, 19934256); 21-Deoxycortisol; 11beta-Hydroxyprogesterone; Cyclic AMP; Heme; Androstenedione (PMID 14504283); Acetic acid; Dehydroepiandrosterone; NADP; NADPH; 17-Hydroxyprogesterone; Oxygen; Water; Metoclopramide (PMID 19934256); Dexamethasone (PMID 19934256); N-Desmethylaminopyrine (PMID 19934256); Hydrogen Ion

Gene Ontology
Biological process: androgen biosynthetic process; glucocorticoid biosynthetic process; small molecule metabolic process; response to drug; response to retinoic acid; xenobiotic metabolic process; cellular response to lipopolysaccharide; response to cytokine stimulus; response to cAMP; response to herbicide; response to methylmercury; response to steroid hormone stimulus; response to nutrient levels; biphenyl metabolic process; cellular response to antibiotic; dibenzo-p-dioxin metabolic process; hippocampus development; Leydig cell differentiation; phenol-containing compound metabolic process; phthalate metabolic process; response to fungicide; response to insecticide; adrenal gland development; cellular response to gonadotropin stimulus; ovulation; positive regulation of steroid hormone biosynthetic process; response to acetate; response to ionizing radiation; sex differentiation
Cellular component: endoplasmic reticulum membrane; mitochondrion; axon; neuronal cell body
Function: ion binding; cation binding; metal ion binding; binding; catalytic activity; transition metal ion binding; oxidoreductase activity; electron carrier activity; iron ion binding; monooxygenase activity; heme binding
Molecular function: electron carrier activity; oxygen binding; iron ion binding; heme binding; steroid 17-alpha-monooxygenase activity
Process: metabolic process; oxidation reduction

References
PMID 15489334, PMID 15164054, PMID 3025870, PMID 3500022, PMID 3274893, PMID 1964490, PMID 2843762, PMID 10406467, PMID 2808364, PMID 1714904, PMID 1515452, PMID 1740503, PMID 8396144, PMID 8245018, PMID 8345056, PMID 8027220, PMID 8550762, PMID 10720067, PMID 11549685, PMID 11836339, PMID 12466376, PMID 14671162